Proposed pathway for PQS biosynthesis
Pseudomonas aeruginosa PqsA Is an Anthranilate-Coenzyme A Ligase . James P. Coleman, et al. J Bacteriol. 2008 Feb;190(4):1247-1255. PMC2238192, F1

Proposed pathway for PQS biosynthesis. Anthranilate is activated by PqsA to form anthraniloyl-CoA, and this is condensed with 2-oxo-decanoyl-ACP which is recruited from the fatty acid biosynthetic pathway. The recruitment and condensation are postulated to be catalyzed by PqsB, PqsC, and PqsD. The resulting 2-heptyl-4-quinolone is then hydroxylated at the third carbon by the PqsH monooxygenase to produce PQS.
